# filaggrin
KEGG ortholog K10384
Symbol: FLG

Pathways:
Cornified envelope formation (map04382)

Diseases:
Ichthyosis vulgaris (H00735)
Peeling skin syndrome (H00737)
Atopic dermatitis (H01358)

Functional classification:
KEGG Orthology (KO) > Brite Hierarchies > Protein families: signaling and cellular processes > Cytoskeleton proteins
Cytoskeleton proteins > Eukaryotic cytoskeleton proteins > Intermediate filaments > Intermediate filament-binding proteins

Genes in model organisms:
Homo sapiens (human): FLG, FLG2
Mus musculus (house mouse): Flg, Flg2
Rattus norvegicus (rat): Flg

References:
Hsu CY et al. Deimination of human filaggrin-2 promotes its proteolysis by calpain 1. J Biol Chem 286:23222-33 (2011) doi:10.1074/jbc.M110.197400
McKinley-Grant LJ et al. Characterization of a cDNA clone encoding human filaggrin and localization of the gene to chromosome region 1q21. Proc Natl Acad Sci U S A 86:4848-52 (1989) PMID:2740331
